EC 1.1.1.348: (3R)-2'-hydroxyisoflavanone reductase

Reaction catalysed:
- a (3R,4R)-4,2'-dihydroxyisoflavan + NADP(+) = a (3R)-2'-hydroxyisoflavanone + NADPH + H(+)
Other names: vestitone reductase
Comments:
- This plant enzyme participates in the biosynthesis of the pterocarpan phytoalexins medicarpin, maackiain, and several forms of glyceollin.
- The enzyme has a strict stereo specificity for the 3R-isoflavanones.
- Formerly EC 1.1.1.246.
Class: Oxidoreductases (EC 1.-.-.-) > Acting on the CH-OH group of donors (EC 1.1.-.-) > With NAD(+) or NADP(+) as acceptor (EC 1.1.1.-)
Rhea reactions: (3R,4R)-7,2'-dihydroxy-4'-methoxyisoflavanol + NADP(+) = (3R)-vestitone + NADPH + H(+) (RHEA:35403); a (3R,4R)-4,2'-dihydroxyisoflavan + NADP(+) = a (3R)-2'-hydroxyisoflavanone + NADPH + H(+) (RHEA:56284)

Swiss-Prot proteins (1 in 1 organisms):
- Medicago sativa (Alfalfa): Q40316
